Cytochrome b (gene CYTB, UniProt Q3S269, BMDBP01426)

Organism: Bos taurus
Type: enzyme
General function: Energy production and conversion
Specific function: Component of the ubiquinol-cytochrome c reductase complex (complex III or cytochrome b-c1 complex) that is part of the mitochondrial respiratory chain. The b-c1 complex mediates electron transfer from ubiquinol to cytochrome c. Contributes to the generation of a proton gradient across the mitochondrial membrane that is then used for ATP synthesis.

Associated metabolites:
Heme